MNXR130728: HIV-1 retropepsin

Reaction: Lys-Ile-Val-Lys-Cys-Phe + Asn-Cys-Gly-Lys = Lys-Ile-Val-Lys-Cys-Phe-Asn-Cys-Gly-Lys + H2O
Not balanced or not checked.
EC numbers: 3.4.23.16 (HIV-1 retropepsin)

The same reaction in each source database:
- SABIO-RK 11714: H2O + Lys-Ile-Val-Lys-Cys-Phe-Asn-Cys-Gly-Lys = Asn-Cys-Gly-Lys + Lys-Ile-Val-Lys-Cys-Phe
